Organism: Saccharomyces cerevisiae S288C
Location: Membrane; Multi-pass membrane protein
General function: Involved in citrate transmembrane transporter activity
Specific function: Involved in the uptake of inorganic phosphate

Metabolites
hydron

Gene Ontology
Component: cell part; membrane part; intrinsic to membrane; integral to membrane
Function: substrate-specific transmembrane transporter activity; organic acid transmembrane transporter activity; carboxylic acid transmembrane transporter activity; tricarboxylic acid transmembrane transporter activity; citrate transmembrane transporter activity; transporter activity; transmembrane transporter activity
Process: transport; organic acid transport; carboxylic acid transport; tricarboxylic acid transport; citrate transport; transmembrane transport; establishment of localization

References
PMID 1964349, PMID 1574125, PMID 8598055, PMID 14562106, PMID 12872131, PMID 16847258

Protein: Inorganic phosphate transporter PHO87 (PHO87, YCR037C, UniProt P25360)